Practolol
Homo sapiens, Comparative Toxicogenomics Database, MeSH D011217

Interactions in context:
- [Practolol binds to ADRB2 protein] which results in increased abundance of Cyclic AMP (PMID 17925438)
- [Practolol binds to ADRB2 protein] which results in increased phosphorylation of MAPK1 protein (PMID 17925438)
- [Practolol binds to ADRB2 protein] which results in increased phosphorylation of MAPK3 protein (PMID 17925438)

Effects on cell and tissue processes:
- Practolol inhibits the reaction [Halothane results in increased lipid catabolic process], in Adipose Tissue (PMID 184721)
- Hydrochlorothiazide promotes the reaction [Practolol results in decreased regulation of blood pressure], in Cardiovascular System (PMID 779587)
- Practolol results in decreased regulation of blood pressure, in Cardiovascular System (PMID 779587)
- Practolol inhibits the reaction [Isoproterenol results in increased regulation of heart rate], in Heart (PMID 6849742)
- Practolol inhibits the reaction [Isoproterenol results in increased vasodilation], in Forearm, Blood Vessels (PMID 6849742)
